Pathway figure: Hepatitis C virus-apolipoprotein interactions: molecular mechanisms and clinical impact
Paper: Hepatitis C virus-apolipoprotein interactions: molecular mechanisms and clinical impact. Emilie Crouchet, et al. Expert Rev Proteomics. 2017 Jul;14(7):593-606. PMC6138823, Figure 5:

Caption: (1) LVP are captured by attachment factors at the hepatocyte surface. (2) Then, HCV enters the cells by interacting with several host factors. (3) After clathrin mediated-endocytosis and membrane fusion, viral RNA is release in cytoplasm. (4) Viral polyprotein is generated by an IRES-mediated translation. This polyprotein is maturated by viral and host proteases into 7 viral proteins. (5) Non-structural viral proteins form RNA replication complex in a particular web of ER- derived membranes named “membranous web” (MW). (6) After RNA replication, viral particles are assembled in MW in close proximity with lipid droplet (LD). (7) Finally, viral particles interact with VLDL to form an infectious LVP that is maturated and excreted through the VLDL secretion pathway. (B) HCV entry pathway. (1) Viral particle attachment is mediated by LVP-associated ApoE through interaction with HSPG, LDLR and SR-BI. (2) Then HCV interacts with CD81 and SR-BI through E2. The lipid-transfer activity of SR-BI seems to destabilize the VLDL-HCV interaction to induce E2 binding on cell receptors and HCV entry. ApoC-I facilitates this step (not illustrated). Binding on CD81 induces EGFR signaling pathway activation and interaction between CD81 and CLDN1 that triggers HCV entry. (3) Viral particle is internalized through a clathrin-dependent endocytosis. (4) Viral envelope and vesicle membrane fuse to induce viral RNA release in cytoplasm. OCLDN and NPC1L1 illustrated in this picture are co-factors involved in HCV entry. (C) HCV assembly pathway. (1) HCV particle assembly is triggered by Core protein trafficking from cytosolic LD (cLD), to assembly site. Core then associated with viral RNA to form nuleocapsids. These two steps are facilitated by non-structural proteins (illustrated on the scheme) and several host factors. (2) The nascent HCV particles bud at ER-surface where E1 and E2 proteins are anchored. (3) In parallel, ApoB is translocated into ER lumen and lipidated by MTP to generate VLDL precursor. VLDL precursor, luminal LD (luLD) associated with ApoE and ApoC and nascent HCV particles are then associated through an unknown mechanism to generate mature LVP (4). Interaction between NS5A and LD-associated ApoE but also between ApoE and viral glycoproteins are involved in this process.
